Curated chemical-gene interactions, Comparative Toxicogenomics Database (part 2 of 3)
Organism: Homo sapiens

- [the compound results in decreased susceptibility to Glyphosate] which results in increased expression of ESR1 protein modified form (PMID 29890199)
- the compound results in increased activity of and affects the localization of ESR1 protein (PMID 21256200)
- [annonacin co-treated with the compound] results in decreased activity of ESR1 protein (PMID 21840388)
- ESR1 protein promotes the reaction [the compound results in increased expression of SERPINB9 mRNA] (PMID 17237823)
- [Lapatinib co-treated with the compound] results in decreased activity of ESR1 protein (PMID 15665275)
- [methylselenic acid co-treated with the compound] results in decreased expression of ESR1 mRNA (PMID 16093440)
- [methylselenic acid co-treated with the compound] results in decreased expression of ESR1 protein (PMID 16093440)
- [Tamoxifen co-treated with N-desmethyltamoxifen co-treated with the compound] results in increased stability of ESR1 protein (PMID 19244106)
- 1,1-bis(4-hydroxyphenyl)-2,2-dichloroethylene affects the reaction [the compound binds to ESR2 protein] (PMID 34499926)
- the compound binds to and results in decreased activity of ESR2 protein (PMID 15537743)
- the compound inhibits the reaction [Estradiol binds to ESR2 protein] (PMID 9751507)
- the compound inhibits the reaction [Estradiol results in increased activity of ESR2 protein] (PMID 28248286)
- the compound inhibits the reaction [methoxyacetic acid promotes the reaction [Estradiol results in increased activity of ESR2 protein]] (PMID 15103026)
- bisphenol AF affects the reaction [the compound binds to ESR2 protein] (PMID 34499926)
- bisphenol A inhibits the reaction [the compound binds to ESR2 protein] (PMID 34499926)
- ESR2 protein inhibits the reaction [the compound results in increased expression of FARP1 mRNA] (PMID 16849584)
- ESR2 protein inhibits the reaction [the compound results in increased expression of IER3 mRNA] (PMID 16849584)
- ESR2 protein inhibits the reaction [the compound results in increased expression of RAB30 mRNA] (PMID 16849584)
- ESR2 protein inhibits the reaction [the compound results in increased expression of SOCS1 mRNA] (PMID 16849584)
- ESR2 protein results in increased susceptibility to the compound (PMID 15821116)
- the compound binds to and results in decreased activity of [ESRRG protein binds to ESRRA protein] (PMID 14751226)
- 2,2-bis(4-hydroxyphenyl)-1,1,1-trichloroethane inhibits the reaction [the compound binds to and results in decreased activity of ESRRG protein] (PMID 31127318)
- 4-isopropylphenol inhibits the reaction [the compound binds to and results in decreased activity of ESRRG protein] (PMID 31127318)
- 5,6,7,8-tetrahydro-2-naphthol inhibits the reaction [the compound binds to and results in decreased activity of ESRRG protein] (PMID 31127318)
- the compound binds to and affects the activity of ESRRG protein (PMID 16889744)
- the compound binds to and results in decreased activity of ESRRG protein (PMID 11447273, 14751226, 17049190)
- the compound inhibits the reaction [ESRRG protein binds to NCOA1 protein] (PMID 11447273)
- the compound inhibits the reaction [ESRRG protein binds to NCOA2 protein] (PMID 23583298)
- the compound inhibits the reaction [PPARGC1A protein binds to ESRRG protein] (PMID 16889744)
- benzylparaben inhibits the reaction [the compound inhibits the reaction [ESRRG protein binds to NCOA2 protein]] (PMID 23583298)
- bisphenol A inhibits the reaction [the compound binds to and results in decreased activity of ESRRG protein] (PMID 18197296, 31127318)
- bisphenol A inhibits the reaction [the compound binds to ESRRG protein] (PMID 17964775)
- bisphenol A inhibits the reaction [the compound inhibits the reaction [ESRRG protein binds to NCOA2 protein]] (PMID 23583298)
- bisphenol A inhibits the reaction [the compound results in decreased activity of ESRRG protein] (PMID 30951782)
- butylparaben inhibits the reaction [the compound inhibits the reaction [ESRRG protein binds to NCOA2 protein]] (PMID 23583298)
- chlorocresol inhibits the reaction [the compound binds to ESRRG protein] (PMID 17964775)
- ethyl-p-hydroxybenzoate inhibits the reaction [the compound inhibits the reaction [ESRRG protein binds to NCOA2 protein]] (PMID 23583298)
- ethyl salicylate inhibits the reaction [the compound inhibits the reaction [ESRRG protein binds to NCOA2 protein]] (PMID 23583298)
- methylparaben inhibits the reaction [the compound inhibits the reaction [ESRRG protein binds to NCOA2 protein]] (PMID 23583298)
- methyl salicylate inhibits the reaction [the compound inhibits the reaction [ESRRG protein binds to NCOA2 protein]] (PMID 23583298)
- N'-((1E)-(4-(diethylamino)phenyl)methylene)-4-hydroxybenzohydrazide inhibits the reaction [the compound results in decreased activity of ESRRG protein] (PMID 31127318)
- propylparaben inhibits the reaction [the compound inhibits the reaction [ESRRG protein binds to NCOA2 protein]] (PMID 23583298)
- ETNK1 results in decreased susceptibility to the compound (PMID 21233418)
- the compound inhibits the reaction [Estrogens results in increased expression of EXOSC2 mRNA] (PMID 21233418)
- the compound inhibits the reaction [Estrogens results in decreased expression of FA2H mRNA] (PMID 21233418)
- the compound inhibits the reaction [Estrogens results in decreased expression of FAM107B mRNA] (PMID 21233418)
- the compound inhibits the reaction [Estrogens results in decreased expression of FAM110B mRNA] (PMID 21233418)
- the compound inhibits the reaction [Estrogens results in decreased expression of FAM110C mRNA] (PMID 21233418)
- the compound inhibits the reaction [Estrogens results in decreased expression of FAM204A mRNA] (PMID 21233418)
- the compound inhibits the reaction [Estrogens results in decreased expression of FAM20C mRNA] (PMID 21233418)
- the compound inhibits the reaction [Estrogens results in decreased expression of FAM43A mRNA] (PMID 21233418)
- the compound inhibits the reaction [Estrogens results in decreased expression of FAM83B mRNA] (PMID 21233418)
- Estradiol inhibits the reaction [the compound results in increased expression of FARP1 mRNA] (PMID 16849584)
- Fulvestrant inhibits the reaction [the compound results in increased expression of FARP1 mRNA] (PMID 16849584)
- the compound inhibits the reaction [Estrogens results in decreased expression of FBXL18 mRNA] (PMID 21233418)
- 2-(2-amino-3-methoxyphenyl)-4H-1-benzopyran-4-one inhibits the reaction [the compound results in increased expression of FOS mRNA] (PMID 19935718)
- 2-(2-amino-3-methoxyphenyl)-4H-1-benzopyran-4-one inhibits the reaction [the compound results in increased expression of FOS protein] (PMID 19935718)
- GPER1 protein affects the reaction [the compound results in increased expression of FOS mRNA] (PMID 19153601)
- RTKI cpd inhibits the reaction [the compound results in increased expression of FOS mRNA] (PMID 19935718)
- RTKI cpd inhibits the reaction [the compound results in increased expression of FOS protein] (PMID 19935718)
- GPER1 protein affects the reaction [the compound results in increased expression of FOSB mRNA] (PMID 19153601)
- the compound inhibits the reaction [Estrogens results in decreased expression of FOXP4 mRNA] (PMID 21233418)
- the compound inhibits the reaction [Estrogens results in decreased expression of FRAT1 mRNA] (PMID 21233418)
- FRK results in decreased susceptibility to the compound (PMID 21233418)
- the compound inhibits the reaction [Estrogens results in decreased expression of FRMD6 mRNA] (PMID 21233418)
- the compound inhibits the reaction [Estrogens results in decreased expression of FUT8 mRNA] (PMID 21233418)
- the compound inhibits the reaction [Glucagon results in increased expression of G6PC1 mRNA] (PMID 39507056)
- the compound inhibits the reaction [Estrogens results in increased expression of GAB2 mRNA] (PMID 21233418)
- the compound promotes the reaction [GH1 protein results in increased phosphorylation of JAK2 protein] (PMID 17272397)
- the compound inhibits the reaction [Estrogens results in increased expression of GINS3 mRNA] (PMID 21233418)
- the compound inhibits the reaction [Estrogens results in decreased expression of GLCCI1 mRNA] (PMID 21233418)
- GPER1 protein affects the reaction [the compound results in increased expression of IER2 mRNA] (PMID 19153601)
- GPER1 protein affects the reaction [the compound results in increased expression of ITPRIP mRNA] (PMID 19153601)
- GPER1 protein affects the reaction [the compound results in increased expression of JUN mRNA] (PMID 19153601)
- GPER1 protein affects the reaction [the compound results in increased expression of MT1A mRNA] (PMID 19153601)
- GPER1 protein affects the reaction [the compound results in increased expression of MT1F mRNA] (PMID 19153601)
- GPER1 protein affects the reaction [the compound results in increased expression of MT1G mRNA] (PMID 19153601)
- GPER1 protein affects the reaction [the compound results in increased expression of MT1X mRNA] (PMID 19153601)
- GPER1 protein affects the reaction [the compound results in increased expression of MT2A mRNA] (PMID 19153601)
- GPER1 protein affects the reaction [the compound results in increased expression of NFKBIA mRNA] (PMID 19153601)
- GPER1 protein affects the reaction [the compound results in increased expression of NR4A2 mRNA] (PMID 19153601)
- GPER1 protein affects the reaction [the compound results in increased expression of PPP1R15A mRNA] (PMID 19153601)
- GPER1 protein affects the reaction [the compound results in increased expression of PTGER4 mRNA] (PMID 19153601)
- GPER1 protein affects the reaction [the compound results in increased expression of RASD1 mRNA] (PMID 19153601)
- GPER1 protein affects the reaction [the compound results in increased expression of RGS16 mRNA] (PMID 19153601)
- GPER1 protein affects the reaction [the compound results in increased expression of RND1 mRNA] (PMID 19153601)
- GPER1 protein affects the reaction [the compound results in increased expression of TNFAIP3 mRNA] (PMID 19153601)
- GPER1 protein affects the reaction [the compound results in increased expression of TNF mRNA] (PMID 19153601)
- GPER1 protein affects the reaction [the compound results in increased expression of TUFT1 mRNA] (PMID 19153601)
- GPER1 protein affects the reaction [the compound results in increased expression of ZFP36 mRNA] (PMID 19153601)
- GPER1 protein affects the susceptibility to the compound (PMID 19153601)
- the compound inhibits the reaction [Estrogens results in decreased expression of GPR157 mRNA] (PMID 21233418)
- GPRC5D gene affects the susceptibility to the compound (PMID 21482774)
- the compound promotes the reaction [GPS2 protein binds to TFF1 promoter] (PMID 19858209)
- GRB7 protein results in decreased susceptibility to the compound (PMID 18351453)
- the compound inhibits the reaction [Arsenic Trioxide results in increased expression of GREB1 mRNA] (PMID 22558281)
- the compound inhibits the reaction [Estradiol results in increased expression of GREB1 mRNA] (PMID 33769548)
- the compound inhibits the reaction [Estrogens results in increased expression of GREB1 mRNA] (PMID 21233418)
- the compound promotes the reaction [HDAC3 protein binds to TFF1 promoter] (PMID 19858209)
- the compound inhibits the reaction [Estrogens results in increased expression of HNRNPAB mRNA] (PMID 21233418)
- the compound inhibits the reaction [Estrogens results in decreased expression of HOXC13 mRNA] (PMID 21233418)
- the compound inhibits the reaction [Estradiol results in increased phosphorylation of HSF1 protein] (PMID 31614463)
- the compound inhibits the reaction [Estrogens results in increased expression of HSPB8 mRNA] (PMID 21233418)
- HSPB8 results in decreased susceptibility to the compound (PMID 21233418)
- the compound inhibits the reaction [Estrogens results in decreased expression of ID3 mRNA] (PMID 21233418)
- [the compound co-treated with Cycloheximide] results in increased expression of IER3 mRNA (PMID 16849584)
- Dactinomycin inhibits the reaction [the compound results in increased expression of IER3 mRNA] (PMID 16849584)
- Estradiol inhibits the reaction [the compound results in increased expression of IER3 mRNA] (PMID 16849584)
- Fulvestrant inhibits the reaction [the compound results in increased expression of IER3 mRNA] (PMID 16849584)
- the compound inhibits the reaction [Estrogens results in increased expression of IGF1R mRNA] (PMID 21233418)
- IGF1R results in decreased susceptibility to the compound (PMID 21233418)
- the compound inhibits the reaction [Estrogens results in increased expression of IGFBP4 mRNA] (PMID 21233418)
- the compound inhibits the reaction [Estrogens results in decreased expression of IGSF3 mRNA] (PMID 21233418)
- ING5 gene affects the susceptibility to the compound (PMID 21482774)
- the compound inhibits the reaction [Estrogens results in decreased expression of INSIG2 mRNA] (PMID 21233418)
- the compound inhibits the reaction [Estrogens results in decreased expression of IRF2 mRNA] (PMID 21233418)
- the compound inhibits the reaction [Estrogens results in decreased expression of IRF2BPL mRNA] (PMID 21233418)
- the compound inhibits the reaction [Estrogens results in increased expression of ISG20L2 mRNA] (PMID 21233418)
- ITPK1 results in decreased susceptibility to the compound (PMID 21233418)
- JAK3 results in decreased susceptibility to the compound (PMID 21233418)
- Acetylcysteine inhibits the reaction [the compound results in increased phosphorylation of JUN protein] (PMID 19935718)
- the compound inhibits the reaction [Estradiol results in increased expression of KDR protein] (PMID 29890199)
- the compound inhibits the reaction [Glyphosate results in increased expression of KDR protein] (PMID 29890199)
- KHK results in decreased susceptibility to the compound (PMID 21233418)
- the compound inhibits the reaction [Estrogens results in increased expression of KLF10 mRNA] (PMID 21233418)
- KRAS gene affects the susceptibility to the compound (PMID 21482774)
- [the compound co-treated with Cycloheximide] results in increased expression of KRT13 mRNA (PMID 16849584)
- Estradiol inhibits the reaction [the compound results in increased expression of KRT13 mRNA] (PMID 16849584)
- Fulvestrant inhibits the reaction [the compound results in increased expression of KRT13 mRNA] (PMID 16849584)
- the compound inhibits the reaction [Estrogens results in decreased expression of LNX1 mRNA] (PMID 21233418)
- the compound inhibits the reaction [Estrogens results in decreased expression of LRCH3 mRNA] (PMID 21233418)
- the compound inhibits the reaction [Estrogens results in increased expression of LRRFIP2 mRNA] (PMID 21233418)
- LYN results in decreased susceptibility to the compound (PMID 21233418)
- the compound inhibits the reaction [Estrogens results in decreased expression of LYPD3 mRNA] (PMID 21233418)
- the compound inhibits the reaction [Estrogens results in increased expression of MANEAL mRNA] (PMID 21233418)
- MAP2K2 results in decreased susceptibility to the compound (PMID 21233418)
- MAP2K3 results in decreased susceptibility to the compound (PMID 21233418)
- MAP2K4 results in decreased susceptibility to the compound (PMID 21233418)
- MAP2K5 results in decreased susceptibility to the compound (PMID 21233418)
- MAP2K6 results in decreased susceptibility to the compound (PMID 21233418)
- MAP2K7 results in decreased susceptibility to the compound (PMID 21233418)
- MAP3K8 results in decreased susceptibility to the compound (PMID 21233418)
- the compound inhibits the reaction [Estradiol results in increased phosphorylation of MAPK1 protein] (PMID 29890199)
- the compound inhibits the reaction [Glyphosate results in increased phosphorylation of MAPK1 protein] (PMID 29890199)
- MAPK1 results in decreased susceptibility to the compound (PMID 21233418)
- MAPK11 results in decreased susceptibility to the compound (PMID 21233418)
- MAPK12 results in decreased susceptibility to the compound (PMID 21233418)
- MAPK13 results in decreased susceptibility to the compound (PMID 21233418)
- MAPK14 results in decreased susceptibility to the compound (PMID 21233418)
- the compound inhibits the reaction [Estradiol results in increased phosphorylation of MAPK3 protein] (PMID 29890199)
- the compound inhibits the reaction [Glyphosate results in increased phosphorylation of MAPK3 protein] (PMID 29890199)
- MAPK8 results in decreased susceptibility to the compound (PMID 21233418)
- MAPK9 results in decreased susceptibility to the compound (PMID 21233418)
- MARK4 results in decreased susceptibility to the compound (PMID 21233418)
- the compound inhibits the reaction [Estrogens results in decreased expression of MBOAT2 mRNA] (PMID 21233418)
- the compound inhibits the reaction [Estrogens results in decreased expression of MCC mRNA] (PMID 21233418)
- the compound inhibits the reaction [Estrogens results in decreased expression of MEAF6 mRNA] (PMID 21233418)
- the compound inhibits the reaction [Estradiol results in decreased expression of MIR21 mRNA] (PMID 19264808)
- the compound inhibits the reaction [Estrogens results in decreased expression of MMP16 mRNA] (PMID 21233418)
- the compound inhibits the reaction [Estrogens results in increased expression of MREG mRNA] (PMID 21233418)
- the compound inhibits the reaction [Estrogens results in increased expression of MRPS2 mRNA] (PMID 21233418)
- MTOR results in decreased susceptibility to the compound (PMID 19016759)
- [Sirolimus results in decreased activity of MTOR protein] which results in increased susceptibility to the compound (PMID 19016759)
- the compound inhibits the reaction [Estrogens results in increased expression of MYB mRNA] (PMID 21233418)
- the compound inhibits the reaction [Estradiol results in increased expression of MYC mRNA] (PMID 27514991)
- the compound inhibits the reaction [Estrogens results in increased expression of MYC mRNA] (PMID 21233418)
- methylselenic acid inhibits the reaction [the compound results in increased expression of MYC mRNA] (PMID 16093440)
- SU 6656 inhibits the reaction [the compound results in increased expression of MYC mRNA] (PMID 15528270)
- the compound inhibits the reaction [Estrogens results in decreased expression of MYO1B mRNA] (PMID 21233418)
- the compound inhibits the reaction [Estrogens results in increased expression of MYOF mRNA] (PMID 21233418)
- the compound inhibits the reaction [Estrogens results in increased expression of NAB2 mRNA] (PMID 21233418)
- NAE1 gene affects the susceptibility to the compound (PMID 21482774)
- the compound inhibits the reaction [Estrogens results in increased expression of NBPF1 mRNA] (PMID 21233418)
- the compound inhibits the reaction [Estradiol results in increased activity of NCOA3 protein] (PMID 28704378)
- the compound promotes the reaction [NCOR1 protein binds to TFF1 promoter] (PMID 19858209)
- NDUFA10 results in decreased susceptibility to the compound (PMID 21233418)
- the compound inhibits the reaction [Estrogens results in decreased expression of NEFM mRNA] (PMID 21233418)
- the compound inhibits the reaction [Estrogens results in increased expression of NEIL2 mRNA] (PMID 21233418)
- NF1 gene affects the susceptibility to the compound (PMID 21482774)
- NIPBL gene affects the susceptibility to the compound (PMID 21482774)
- NME3 results in decreased susceptibility to the compound (PMID 21233418)
- NME4 results in decreased susceptibility to the compound (PMID 21233418)
- NME7 results in decreased susceptibility to the compound (PMID 21233418)
- NOC3L gene affects the susceptibility to the compound (PMID 21482774)
- the compound inhibits the reaction [Estrogens results in increased expression of NOLC1 mRNA] (PMID 21233418)
- the compound inhibits the reaction [Estrogens results in increased expression of NOP56 mRNA] (PMID 21233418)
- the compound inhibits the reaction [Estrogens results in increased expression of NPEPPS mRNA] (PMID 21233418)
- NPR2 results in decreased susceptibility to the compound (PMID 21233418)
- the compound inhibits the reaction [Estrogens results in increased expression of NPY1R mRNA] (PMID 21233418)
- the compound binds to and results in increased activity of NR1I2 protein (PMID 16054614, 33049310)
- Fulvestrant inhibits the reaction [the compound results in increased expression of NRF1 mRNA] (PMID 22105178)
- Vehicle Emissions inhibits the reaction [the compound results in increased expression of NRF1 mRNA] (PMID 22105178)
- the compound inhibits the reaction [Estrogens results in decreased expression of NRG3 mRNA] (PMID 21233418)
- the compound inhibits the reaction [Estrogens results in increased expression of NRIP1 mRNA] (PMID 21233418)
- NSD1 gene affects the susceptibility to the compound (PMID 21482774)
- NUTM1 gene affects the susceptibility to the compound (PMID 21482774)
- the compound inhibits the reaction [Estrogens results in increased expression of NXT1 mRNA] (PMID 21233418)
- the compound inhibits the reaction [Estrogens results in increased expression of OGFOD1 mRNA] (PMID 21233418)
- the compound inhibits the reaction [Estrogens results in increased expression of OLFM1 mRNA] (PMID 21233418)
- PAK6 results in decreased susceptibility to the compound (PMID 21233418)
- PAPSS1 results in decreased susceptibility to the compound (PMID 21233418)
- the compound inhibits the reaction [Estrogens results in decreased expression of PCED1B mRNA] (PMID 21233418)
- [the compound results in decreased susceptibility to Estradiol] which results in decreased expression of PCNA protein (PMID 29890199)
- [the compound results in decreased susceptibility to Glyphosate] which results in decreased expression of PCNA protein (PMID 29890199)
- the compound inhibits the reaction [Cadmium results in increased expression of PDK4 mRNA] (PMID 39507056)
- the compound inhibits the reaction [Calcium results in increased expression of PDK4 mRNA] (PMID 39507056)
- the compound inhibits the reaction [Cadmium results in increased expression of PEPCK1 mRNA] (PMID 39507056)
- the compound inhibits the reaction [Calcium results in increased expression of PEPCK1 mRNA] (PMID 39507056)
- the compound inhibits the reaction [Glucagon results in increased expression of PEPCK1 mRNA] (PMID 39507056)
- the compound inhibits the reaction [Estrogens results in increased expression of PES1 mRNA] (PMID 21233418)
- the compound inhibits the reaction [deoxynivalenol results in increased expression of PGR mRNA] (PMID 35588983)
- the compound inhibits the reaction [Estradiol results in increased expression of PGR mRNA] (PMID 33769548)
- [Resveratrol co-treated with pterostilbene] promotes the reaction [the compound results in decreased expression of PGR mRNA] (PMID 27159275)
- the compound inhibits the reaction [Estrogens results in decreased expression of PIK3C2B mRNA] (PMID 21233418)
- PIK3CG results in decreased susceptibility to the compound (PMID 21233418)
- the compound inhibits the reaction [Estrogens results in decreased expression of PIK3R3 mRNA] (PMID 21233418)
- the compound inhibits the reaction [Estrogens results in decreased expression of PLEKHF1 mRNA] (PMID 21233418)
- the compound inhibits the reaction [Estrogens results in decreased expression of PLS1 mRNA] (PMID 21233418)
- the compound inhibits the reaction [Estrogens results in decreased expression of PMP22 mRNA] (PMID 21233418)
- PMVK results in decreased susceptibility to the compound (PMID 21233418)
- the compound inhibits the reaction [Estrogens results in increased expression of PNO1 mRNA] (PMID 21233418)
- the compound inhibits the reaction [Estrogens results in increased expression of PNP mRNA] (PMID 21233418)
- the compound binds to and results in increased activity of PPARG protein (PMID 33049310)
- the compound results in decreased expression of and results in increased phosphorylation of PPARG protein (PMID 27358406)
- the compound inhibits the reaction [Estrogens results in increased expression of PPIF mRNA] (PMID 21233418)
- the compound inhibits the reaction [Estrogens results in increased expression of PPM1K mRNA] (PMID 21233418)
- PPP1R15B gene affects the susceptibility to the compound (PMID 21482774)
- the compound inhibits the reaction [Estrogens results in decreased expression of PPP4R3B mRNA] (PMID 21233418)
- PRCP protein results in decreased susceptibility to the compound (PMID 21087932)
- PRKAA1 results in decreased susceptibility to the compound (PMID 21233418)
- PRKCD results in decreased susceptibility to the compound (PMID 21233418)
- PRKCZ results in decreased susceptibility to the compound (PMID 21233418)
- the compound inhibits the reaction [Estrogens results in decreased expression of PRSS8 mRNA] (PMID 21233418)
- the compound inhibits the reaction [Estrogens results in increased expression of PTGES mRNA] (PMID 21233418)
- the compound inhibits the reaction [Estrogens results in decreased expression of PTPN12 mRNA] (PMID 21233418)
- Estradiol inhibits the reaction [the compound results in increased expression of PTPRG mRNA] (PMID 16849584)

Compound: afimoxifene (MeSH C016601)
